PTS (Homo sapiens): relations recorded in PhosphoSitePlus

PTS has its phosphorylation controlled by PRKAA1 [PMID 31628042]; PRKG1 [PMID 10531334, 18669648, 20068231, 20166139, 21983960, 22617229 and 10 more]; PRKG2 [PMID 10531334, 18669648, 20068231, 20166139, 21983960, 22617229 and 10 more].